Regulon: BirA regulon
Species: Clostridium novyi NT
Database: RegPrecise 3
Biological process: Biotin biosynthesis
Effector: Biotin
Regulator family: BirA
Regulator locus tag: NT01CX_0898
Regulog: BirA - Clostridia-1
Regulator type: Transcription factor
Regulation mode: repressor
Size: 6 genes in 2 operons
Method: comparative genomics reconstruction; positions are relative to the first gene's start codon

Regulated operons:
Operon bioY1-bioD-bioA-bioB
  Site: TTGTAAAC-(16)-GTTTACAA at -48 (score 9.1)
  bioY1 (NT01CX_1467): Substrate-specific component BioY of biotin ECF transporter
  bioD (NT01CX_1468): Dethiobiotin synthetase (EC 6.3.3.3)
  bioA (NT01CX_1469): Adenosylmethionine-8-amino-7-oxononanoate aminotransferase (EC 2.6.1.62)
  bioB (NT01CX_1470): Biotin synthase (EC 2.8.1.6)
Operon bioY2-CAC3455
  Sites: TTGTTAAC-(16)-GTTGACAA at -105 (score 9); TTGTAAAC-(16)-GTTTACAA at -47 (score 9.1)
  bioY2 (NT01CX_0019): Substrate-specific component BioY of biotin ECF transporter
  CAC3455 (NT01CX_0018): Iron-sulfur binding protein, hypothetical
